Resveratrol enhances exercise training responses in rats selectively bred for high running performance
Resveratrol enhances exercise training responses in rats selectively bred for high running performance. Nikolett Hart, et al. Food Chem Toxicol. ;61:10.1016/j.fct.2013.01.051. PMC3703486, F8

Resveratrol readily activated the AMPK-SIRT1-PGC-1α pathway in this rat model. In addition, resveratrol play a role in SIRT1-FOXO1 signaling.
